Fdxr (MGI:MGI:104724)
Organism: Mus musculus
Type: Gene Ontology causal activity model

Other statements:
- Fdxr (located in mitochondrial inner membrane) [PMID 12865426]
- Fdxr (located in mitochondrion (part of brain)) [PMID 14651853]
- Fdxr (located in mitochondrion (part of heart)) [PMID 14651853]
- Fdxr (located in mitochondrion (part of liver)) [PMID 14651853]
- Fdxr (located in mitochondrion (part of metanephros)) [PMID 14651853]
- Fdxr (located in mitochondrion) [PMID 18614015]